Germline and somatic mutations associated with primary aldosteronism
Primary aldosteronism: molecular medicine meets public health. Elena A. B. Azizan, et al. Nat Rev Nephrol. 2023 Aug 23;NA(NA). PMC7615304, F4

Pathological autonomous aldosterone production in a cell can occur by a number of different mechanisms. (1) In familial hyperaldosteronism (FH)-I, the CYP11B1/CYP11B2 hybrid gene is activated by cAMP signalling, which occurs when adrenocorticotropic hormone (ACTH) binds to the melanocortin 2 receptor (MC2R) in response to hypothalamic–pituitary–adrenal axis (HPAA) activation. (2) GNA11 and GNAQ mutations in aldosterone-producing adenomas (APAs) prevent termination of G protein signalling downstream of the renin–angiotensin–aldosterone system, which is activated when angiotensin II (ANGII) binds to the angiotensin 1 receptor (AT1R)), leading to increased calcium release from intracellular stores via the inositol trisphosphate (IP3) signalling pathway. These mutations co-occur with CTNNB1 mutations, which are found in APAs and adrenocarcinomas, and prevent β-catenin degradation, leading to increased transcription of target genes such as LHCGR. (3) CLCN2 mutations in FH-II and APAs, KCNJ5 mutations in FH-III and APAs, and ATP1A1 and ATP2B3 mutations in APAs lead to abnormal permeabilities for Cl- Na+, H+, and Ca2+. These abnormalities cause cell depolarization, which increases intracellular calcium concentrations, thereby stimulating CYP11B2 expression and aldosterone production. Acidification and an impaired pump function may also have a pathological role (not shown). (4) CACNA1H mutations in FH-IV and APAs and CACNA1D in primary aldosteronism with seizures and neurological abnormalities (PASNA) and APAs increase calcium permeability by stimulating the calcium signalling pathway directly. High-probability pathogenic somatic mutations have also been found in DPYSL2 and VAPA. DPYSL2 is highly abundant in the zona glomerulosa and has previously been linked to ion-channel trafficking. Based on sequence prediction, we hypothesize that it may bind to the β-subunit binding site of Cav1.3 (refs. 63,171). VAPA is also linked to protein trafficking and is thought to be expressed on the endoplasmic reticulum where IP3 signalling acts on the calcium channel to release calcium from intracellular stores

Candidate Homo sapiens genes, from OCR of the figure and alias matching: MC2R, ATP1A1, KCNJ5, GNA11, VAPA, CYP11B1, CYP11B2, CACNA1H, LHCGR, CTNNB1, DPYSL2
